C1c-C4a:S2a-*:C1c+O1a-C1c+O4a
KEGG reaction class RC01769 (atom-type changes at the reaction centre, the different atoms and the matched atoms)

[Substrate-product pairs]
- 2,2-Dichloroacetaldehyde / S-(2,2-Dichloro-1-hydroxy)ethyl glutathione

[Reactions]
- 2,2-Dichloroacetaldehyde + Glutathione <=> S-(2,2-Dichloro-1-hydroxy)ethyl glutathione (R07091)

[Pathways]
- Metabolism of xenobiotics by cytochrome P450 (rn00980)

[Orthologs]
- glutathione S-transferase [EC:2.5.1.18] (K00799)
- prostaglandin-H2 D-isomerase / glutathione transferase [EC:5.3.99.2 2.5.1.18] (K04097)
- glutathione S-transferase kappa 1 [EC:2.5.1.18] (K13299)
- glutathione S-transferase P [EC:2.5.1.18] (K23790)
